MNXR151274: Glycerol-3-phosphate acyltransferase (C16:0)

Reaction: sn-glycerol 3-phosphate (MNXM66) + palmitoyl-[acyl-carrier protein] (MNXM728536) = 1-hexadecanoyl-sn-glycero-3-phosphate (MNXM732965) + acyl carrier protein
Not balanced or not checked.
EC numbers: 2.3.1.15 (glycerol-3-phosphate 1-O-acyltransferase)

The same reaction in each source database:
- BiGG G3PAT160 (Glycerol-3-phosphate acyltransferase (C16:0)): 1-hexadecanoyl-sn-glycerol 3-phosphate + Acyl carrier protein = Glycerol 3-phosphate + Palmitoyl-ACP (n-C16:0ACP)
- BiGG G3PAT160h (Glycerol-3-phosphate acyltransferase (C16:0)): 1-hexadecanoyl-sn-glycerol 3-phosphate + Acyl carrier protein = Glycerol 3-phosphate + Palmitoyl-ACP (n-C16:0ACP)
- SABIO-RK 11371: sn-Glycerol 3-phosphate + Hexadecanoyl-[acp] = Holo-[acyl-carrier protein] + 1-Palmitoylglycerol 3-phosphate
